Type: chemical
Organism: Homo sapiens

Targets:
1. [this chemical] destabilizes CSNK1A1 (indirect). PMID 26131937
2. [this chemical] up-regulates the activity of CRBN by chemical activation. PMID 26131937
3. [this chemical] down-regulates the activity of CRBN by chemical inhibition. PMID 22552008
4. [this chemical] destabilizes IKZF1 by chemical inhibition. PMID 24328678
5. [this chemical] destabilizes IKZF3 by chemical inhibition. PMID 24328678

Regulator: lenalidomide
Identifier: CHEBI:63791